Reaction: thiamine triphosphate + ADP = thiamine diphosphate + ATP
Mass and charge balanced.
Compounds:
- thiamine triphosphate (MNXM1341; chebi:58938), C12H16N4O10P3S, charge -3, SMILES CC1=NC(N)=C(C[N+]2=CSC(CCOP(=O)([O-])OP(=O)([O-])OP(=O)([O-])[O-])=C2C)C=N1
- ADP (MNXM40333; chebi:456216), C10H12N5O10P2, charge -3, SMILES NC1=NC=NC2=C1N=CN2[C@@H]1O[C@H](COP(=O)([O-])OP(=O)([O-])[O-])[C@@H](O)[C@H]1O
- thiamine diphosphate (MNXM256; chebi:58937), C12H16N4O7P2S, charge -2, SMILES CC1=NC(N)=C(C[N+]2=CSC(CCOP(=O)([O-])OP(=O)([O-])[O-])=C2C)C=N1
- ATP (MNXM3; chebi:30616), C10H12N5O13P3, charge -4, SMILES NC1=NC=NC2=C1N=CN2[C@@H]1O[C@H](COP(=O)([O-])OP(=O)([O-])OP(=O)([O-])[O-])[C@@H](O)[C@H]1O

The same reaction in each source database:
- BiGG: ADP C10H12N5O10P2 + Thiamin triphosphate C12H16N4O10P3S = ATP C10H12N5O13P3 + Thiamine diphosphate
- KEGG: ATP + Thiamin diphosphate <=> ADP + Thiamin triphosphate
- MetaCyc: thiamine diphosphate + ATP => thiamine triphosphate + ADP
- Rhea: thiamine diphosphate + ATP = thiamine triphosphate + ADP
- ModelSEED: ATP + TPP = ADP + Thiamin triphosphate
- VMH: ATP + Thiamine diphosphate => ADP + thiamine(1+) triphosphate(4-)

Names: Thiamine diphosphate kinase; ATP:thiamine-diphosphate phosphotransferase; ATP:thiamin-diphosphate phosphotransferase; R00616; TDP kinase; Thiamine pyrophosphokinase; protein bound thiamin diphosphate:ATP phosphoryltransferase; thiamin diphosphate kinase; thiamin diphosphate phosphotransferase; thiamin pyrophosphate kinase; thiamine diphosphate kinase; thiamine-diphosphate kinase; thiamine diphosphokinase
EC numbers: 2.7.4.15 (thiamine-diphosphate kinase); 2.7.6.2 (thiamine diphosphokinase)
Source identifiers: BiGG TMDPPK, KEGG R00616, MetaCyc THIAMIN-DIPHOSPHATE-KINASE-RXN, Rhea 11240, ModelSEED rxn00437, VMH TMDPPK
MetaNetX MNXR104888
